Organism: Homo sapiens
Cofactors: FAD
EC: 1.18.1.6

Function:
Serves as the first electron transfer protein in all the mitochondrial P450 systems. Including cholesterol side chain cleavage in all steroidogenic tissues, steroid 11-beta hydroxylation in the adrenal cortex, 25-OH-vitamin D3-24 hydroxylation in the kidney, and sterol C-27 hydroxylation in the liver.

Enzyme or complex: NADPH:adrenodoxin oxidoreductase, mitochondrial FDXR (NADPH:adrenodoxin oxidoreductase, mitochondrial, FDXR, UniProt P22570)